Organism: Neisseria meningitidis serogroup C (strain 053442)

Member: tRNA-cytidine(32) 2-sulfurtransferase, gene ttcA (NMCC_1172), UniProt A9LZH0, EC 2.8.1.-
  cytidine(32) in tRNA + S-sulfanyl-L-cysteinyl-[cysteine desulfurase] + AH2 + ATP => 2-thiocytidine(32) in tRNA + L-cysteinyl-[cysteine desulfurase] + A + AMP + diphosphate + H(+) [RHEA:57048]
  Cofactors: Mg(2+), [4Fe-4S] cluster
  Location: Cytoplasm
  Evidence for the pathway: by sequence model

Pathway: tRNA modification in Neisseria meningitidis serogroup C (strain 053442).
